Pathway figure: This figure shows a genome-wide overview of the results of coronavirus disease-related pulmonary fibrosis (COVID-PF) (A) and PF (B)
Paper: D-Limonene Is a Potential Monoterpene to Inhibit PI3K/Akt/IKK-α/NF-κB p65 Signaling Pathway in Coronavirus Disease 2019 Pulmonary Fibrosis. Fan Yang, et al. Front Med (Lausanne). 2021;8:591830. PMC7985179, F1

Caption: This figure shows a genome-wide overview of the results of coronavirus disease-related pulmonary fibrosis (COVID-PF) (A) and PF (B). Reactome pathways are arranged in a hierarchy. The center of each of the circular “bursts” is the root of one top-level pathway. Each step away from the center represents the next level lower in the pathway hierarchy. The color code denotes the overrepresentation of that pathway in your input dataset. Light gray signifies pathways that are not significantly overrepresented.
